A KEGG ortholog group

[Reactions catalysed]
Tyramine + H2O + Oxygen <=> 4-Hydroxyphenylacetaldehyde + Ammonia + Hydrogen peroxide (R02382)
Aminoacetone + H2O + Oxygen <=> Methylglyoxal + Ammonia + Hydrogen peroxide (R02529)
Phenethylamine + Oxygen + H2O <=> Phenylacetaldehyde + Ammonia + Hydrogen peroxide (R02613)
1,3-Diaminopropane + Oxygen + H2O <=> 3-Aminopropanal + Ammonia + Hydrogen peroxide (R03139)
N-Methylputrescine + Oxygen + H+ <=> 1-Methylpyrrolinium + Hydrogen peroxide + Ammonia (R04027)
Dopamine + H2O + Oxygen <=> 3,4-Dihydroxyphenylacetaldehyde + Ammonia + Hydrogen peroxide (R04300)
Methylamine + Oxygen + H2O <=> Formaldehyde + Ammonia + Hydrogen peroxide (R06154)
Cadaverine + H2O + Oxygen <=> 5-Aminopentanal + Ammonia + Hydrogen peroxide (R06740)

[Pathways]
Glycine, serine and threonine metabolism (map00260)
Tyrosine metabolism (map00350)
Phenylalanine metabolism (map00360)
beta-Alanine metabolism (map00410)
Isoquinoline alkaloid biosynthesis (map00950)
Tropane, piperidine and pyridine alkaloid biosynthesis (map00960)
Metabolic pathways (map01100)
Biosynthesis of secondary metabolites (map01110)

[Functional classification]
Enzymes > 1. Oxidoreductases > 1.4  Acting on the CH-NH2 group of donors > 1.4.3  With oxygen as acceptor > 1.4.3.21  this ortholog

Name of this ortholog: primary-amine oxidase
KEGG ortholog K00276
Symbol: AOC3, AOC2, tynA
EC: 1.4.3.21

[Genes in model organisms]
Homo sapiens (human): AOC2, AOC3
Mus musculus (house mouse): Aoc3, Aoc2
Arabidopsis thaliana (thale cress): AT1G31670, AT1G31690, AT1G31710, CuAO1, AT2G42490, AT3G43670, AT4G12290, AO1
Escherichia coli K-12 MG1655: tynA
Rattus norvegicus (rat): Aoc3
Danio rerio (zebrafish): aoc2
Schizosaccharomyces pombe (fission yeast): cao2, cao1
Oryza sativa japonica (Japanese rice): 107276105, 4335335, 4336153, 4340945, 4340946, 4343673

[Cross-references]
COG: COG3733
GO: 0008131

[References]
Tipping AJ and McPherson MJ. Cloning and molecular analysis of the pea seedling copper amine oxidase. J Biol Chem 270:16939-46 (1995) PMID:7622512
Wilce MC et al. Crystal structures of the copper-containing amine oxidase from Arthrobacter globiformis in the holo and apo forms: implications for the biogenesis of topaquinone. Biochemistry 36:16116-33 (1997) PMID:9405045
